MNXR203055: reaction in the MetaNetX namespace

Reaction: CDP-6-keto-D-fructose + H(+) + NADPH = CDP-6-D-glucitol + NADP(+)
Mass and charge balanced.
Compounds:
- CDP-6-keto-D-fructose (MNXM1411077; chebi:230461), C15H23N3O16P2, charge -2, SMILES NC1=NC(=O)N([C@@H]2O[C@H](COP(=O)([O-])OP(=O)([O-])OC[C@@H](O)[C@@H](O)[C@H](O)C(=O)CO)[C@@H](O)[C@H]2O)C=C1
- H(+) (MNXM1; mnx:PROTON), H, charge 1, SMILES [H+]
- NADPH (MNXM738702; chebi:57783), C21H26N7O17P3, charge -4, SMILES NC(=O)C1=CN([C@@H]2O[C@H](COP(=O)([O-])OP(=O)([O-])OC[C@H]3O[C@@H](N4C=NC5=C4N=CN=C5N)[C@H](OP(=O)([O-])[O-])[C@@H]3O)[C@@H](O)[C@H]2O)C=CC1
- CDP-6-D-glucitol (MNXM1411078; chebi:230462), C15H25N3O16P2, charge -2, SMILES NC1=NC(=O)N([C@@H]2O[C@H](COP(=O)([O-])OP(=O)([O-])OC[C@@H](O)[C@@H](O)[C@H](O)[C@@H](O)CO)[C@@H](O)[C@H]2O)C=C1
- NADP(+) (MNXM5; chebi:58349), C21H25N7O17P3, charge -3, SMILES NC(=O)C1=CC=C[N+]([C@@H]2O[C@H](COP(=O)([O-])OP(=O)([O-])OC[C@H]3O[C@@H](N4C=NC5=C4N=CN=C5N)[C@H](OP(=O)([O-])[O-])[C@@H]3O)[C@@H](O)[C@H]2O)=C1

The same reaction in each source database:
- Rhea 79535: CDP-6-D-glucitol + NADP(+) = CDP-6-keto-D-fructose + NADPH + H(+)
